Reaction catalysed:
- 4-(trimethylamino)butanoate + 2-oxoglutarate + O2 = carnitine + succinate + CO2
Rhea reactions: 4-(trimethylamino)butanoate + 2-oxoglutarate + O2 = carnitine + succinate + CO2 (RHEA:24028)
Cofactors recorded on its proteins: Fe(2+) (7), L-ascorbate (7)
Pathways recorded on its proteins:
- Amine and polyamine biosynthesis; carnitine biosynthesis (7)

Swiss-Prot proteins (7 in 7 organisms):
- Caenorhabditis elegans: gbh-1 (Q19000)
- Homo sapiens (Human): BBOX1 (O75936)
- Mesorhizobium japonicum (strain LMG 29417 / CECT 9101 / MAFF 303099) (Mesorhizobium loti (strain MAFF 303099)): mll1440 (Q98KK0)
- Mus musculus (Mouse): Bbox1 (Q924Y0)
- Pongo abelii (Sumatran orangutan) (Pongo pygmaeus abelii): BBOX1 (Q5R5D8)
- Pseudomonas sp. (strain AK-1): P80193
- Rattus norvegicus (Rat): Bbox1 (Q9QZU7)

This is EC 1.14.11.1, gamma-butyrobetaine dioxygenase.
Other names: gamma-BBH; gamma-butyrobetaine,2-oxoglutarate dioxygenase; gamma-butyrobetaine hydroxylase
Class: Oxidoreductases (EC 1.-.-.-) > Acting on paired donors, with incorporation or reduction of molecular oxygen. The oxygen incorporated need not be derived from O2 (EC 1.14.-.-) > With 2-oxoglutarate as one donor, and incorporation of one atom each of oxygen into both donors (EC 1.14.11.-)
